Curated chemical-gene interactions, Comparative Toxicogenomics Database
Organism: Mus musculus

Effects on cell and tissue processes:
- [3,3'-dichlorobiphenyl affects ceramide biosynthetic process] which results in decreased abundance of the compound, in Embryo, Mammalian, Neural Stem Cells, Cell Line (PMID 34627992)

Compound: Lactosylceramides (MeSH D007790)
